Organism: Homo sapiens
Source: DisGeNet, disease

Members (19):
AGT, CD36, CYP1B1, FRK, GPX4, INS, INSR, LEP, LEPR, MT-ATP6, NEIL1, PRDX4, PRKAA1, PRKAA2, RAPGEF3, RARRES2, SIRT1, SLC12A2, XBP1

Category: Impaired glucose tolerance